# MPP1
Organism: Homo sapiens
Identifier: Q00013
Protein name: 55 kDa erythrocyte membrane protein

Regulation collected from pathway and interaction resources:
Binding partners, no direction known: AMOTL2 [HPRD, SPIKE; PMID 16189514]; ATP5F1C [HPRD, SPIKE; PMID 16169070]; DNPEP [HuRI, IntAct; PMID 25416956, 32296183]; KLHL12 [HuRI, IntAct; PMID 25416956, 32296183]; SGSM2 [HPRD, SPIKE; PMID 16169070]; STUB1 [HPRD, SPIKE; PMID 16169070]

Intercellular roles and location: intracellular, plasma membrane